DNA primase (dnaG, PA0577)

Organism: Pseudomonas aeruginosa PAO1
Location: Cytoplasmic
General function: DNA replication, synthesis of RNA primer, DNA replication
Specific function: DNA primase activity, DNA binding, zinc ion binding, nucleotidyltransferase activity